MNXR200785: reaction in the MetaNetX namespace

Reaction: holo-[peptidyl-carrier protein] + L-alanyl-5'-AMP = L-alanyl-[peptidyl-carrier protein] + AMP
Not balanced or not checked.

The same reaction in each source database:
- Rhea 61808: L-alanyl-5'-AMP + holo-[peptidyl-carrier protein] = L-alanyl-[peptidyl-carrier protein] + AMP + H(+)
